DAMP/ TLR/ inflammasome interactions
Modeling DNA damage-induced pneumopathy in mice: insight from danger signaling cascades. Florian Wirsdörfer, et al. Radiat Oncol. 2017;12:142. PMC5571607, Fig. 2

Schematic illustration of DAMP/ TLR/ inflammasome interactions. Damage-induced release of damage associated molecular patterns (DAMPs) into the extracellular region can result in ligand binding to specific receptors or uptake in diverse target cells. TOLL-like receptor (TLR)-binding and recruitment of the adaptor protein MyD88 leads to subsequent activation of TNF receptor associated factor (TRAF) 6 in the cytosol. Activation of the IKK kinase complex or mitogen-activated protein kinase (MAPKs) result in the translocation of the transcription factors nuclear factor kappa B (NF-κB) and activator protein 1 (AP-1) into the nucleus respectively. In the nucleus they induce the expression of pro-inflammatory cytokines like pro-IL-1β/ IL-18. TLR4 internalization will induce a switch from MyD88 to TIR-domain-containing adapter-inducing interferon-β (TRIF) signaling [, ]. The recruitment of TRIF results in signaling cascades similar to the ones described for the MyD88 pathway. On the one hand, TRIF can either interact with TRAF6 resulting in NFκB-dependent or AP-1 dependent production of inflammatory cytokines. In addition, TRIF can also interact with TRAF3 leading to the induction of the transcription factors Interferon regulatory factor (IRF)3/7. Translocation of IRF3/7 into the nucleus then triggers the production of type 1 interferons [–]. Furthermore, reactive oxygen species (ROS) and DAMPs can induce the activation of the NLR family, pyrin domain-containing 3 (NLRP3) inflammasome complex and subsequent caspase-1 activation, capable of cleaving pro-IL-1β and pro-IL-18 into mature and secreted IL-1β and IL-18. Nucleotides like ATP, ADP, AMP and the nucleoside adenosine can bind to its purino-receptors like P2XR, P2YR and P1R, respectively, thereby triggering the activation of the NLRP3 inflammasome complex. Additionally, intracellular DAMP (e.g. uric acid) uptake into phagosomes, lysosomal damage or specific binding of e.g. hyaluronan to the CD44 receptor can further activate the NLRP3 inflammasome complex, promoting inflammation

Candidate Homo sapiens genes, from OCR of the figure and alias matching: HMGB1, ADO, TLR2, TLR4, CD44, TIRAP, MYD88, IRAK2, IRAK1, TRAF6, NLRP3, IRF7, IRF3
